4-(methylnitrosamino)-1-(3-pyridyl)-1-butan-1-ol
organism not stated, Comparative Toxicogenomics Database, MeSH C099565

Interactions in context:
- CYP2A6 protein results in increased metabolism of 4-(methylnitrosamino)-1-(3-pyridyl)-1-butan-1-ol (PMID 17454707)
- UGT2B10 protein results in increased glucuronidation of 4-(methylnitrosamino)-1-(3-pyridyl)-1-butan-1-ol (PMID 26452127)
